pathway: Acridone alkaloid biosynthesis

ModelSEED model template for Gram-positive bacteria, version 7. Each reaction is followed by the functional roles that bring it into a model.

S-Adenosyl-L-methionine + Anthranilate <=> S-Adenosyl-homocysteine + H+ + N-Methylanthranilate (rxn00725; conditional)
ATP + CoA + N-Methylanthranilate => PPi + AMP + N-Methylanthraniloyl-CoA (rxn05125; conditional)
2 H+ + 3 Malonyl-CoA + N-Methylanthraniloyl-CoA => H2O + 4 CoA + 3 CO2 + 1,3-Dihydroxy-N-methylacridone (rxn05016; conditional)